MNXR182823: TrnRxn_cpd30689

Reaction: D-xylo-Hex-5-ulosonic acid potassium salt [side 1] = D-xylo-Hex-5-ulosonic acid potassium salt [side 2]
Mass and charge balanced. Transport between compartments.

The same reaction in each source database:
- ModelSEED rxn39220 (TrnRxn_cpd30689): D-xylo-Hex-5-ulosonic acid potassium salt [inside] = D-xylo-Hex-5-ulosonic acid potassium salt [outside]
